Organism: Staphylococcus aureus (strain MRSA252)

Sub-pathway: NH(3) and pyruvate from L-alanine
Step 1 of 1: Alanine dehydrogenase 1, gene ald1 (SAR1451), UniProt Q6GGW9, EC 1.4.1.1
  L-alanine + NAD(+) + H2O = pyruvate + NH4(+) + NADH + H(+) [RHEA:18405]
Step 1 of 1: Alanine dehydrogenase 2, gene ald2 (SAR1787), UniProt Q6GFZ8, EC 1.4.1.1
  L-alanine + NAD(+) + H2O = pyruvate + NH4(+) + NADH + H(+) [RHEA:18405]

Pathway: L-alanine degradation via dehydrogenase pathway (amino-acid degradation) in Staphylococcus aureus (strain MRSA252).
